citramalate
Rattus norvegicus, Comparative Toxicogenomics Database, MeSH C011729

Effects on cell and tissue processes:
- [Cisplatin affects fatty acid metabolic process] which results in increased abundance of citramalate, in Serum (PMID 39182635)
